EC 5.4.99.13: isobutyryl-CoA mutase (BRENDA) (part 2 of 2)
Reaction: 2-methylpropanoyl-CoA = Butanoyl-CoA

Protein in Cupriavidus metallidurans DSM 2839: icmF (Q1LRY0) [Kitanishi 2015]
Natural substrates and products in Cupriavidus metallidurans DSM 2839: 2-methylpropanoyl-CoA <=> butanoyl-CoA (interconversion) [Kitanishi 2015]
Substrates and products in Cupriavidus metallidurans DSM 2839: 2-methylpropanoyl-CoA <=> butanoyl-CoA (interconversion, preferred substrate) [Kitanishi 2015]; isovaleryl-CoA <=> pivalyl-CoA [Kitanishi 2015]

Protein in uncultured bacterium L108: isolated from methyl t-butyl ether-contaminated groundwater, able to grow on methyl t-butyl ether and ethyl t-butyl ether as sole carbon sources [Rohwerder 2006]
Substrates and products in uncultured bacterium L108: 2-hydroxyisobutyrate -> 3-hydroxybutyrate [Rohwerder 2006]

References:
[Rohwerder 2006] Rohwerder, T.; Breuer, U.; Benndorf, D.; Lechner, U.; Mueller, R.H. The alkyl tert-butyl ether intermediate 2-hydroxyisobutyrate is degraded via a novel cobalamin-dependent mutase pathway (2006), Appl. Environ. Microbiol., 72, 4128-4135.
[Kitanishi 2015] Kitanishi, K.; Cracan, V.; Banerjee, R. Engineered and native coenzyme B12-dependent isovaleryl-CoA/pivalyl-CoA mutase (2015), J. Biol. Chem., 290, 20466-20476 .